Hope for bone regeneration: The versatility of iron oxide nanoparticles
Hope for bone regeneration: The versatility of iron oxide nanoparticles. Nan Wang, et al. Front Bioeng Biotechnol. 2022;10:937803. PMC9452849, F13

Mechanism of IONPs in the treatment of bone defects. (A) In the action of SMF, the Fe3O4/PDA@pTi scaffold regulates cellular function via the TGFβ-Smads signaling pathway (); (B) IONPs promote osteogenic differentiation of HBMSCs through the MAPK pathway when they enter the cells (); (C) IONPs + CPC can promote osteogenic differentiation of HDPSCs through the WNT signalling pathway (); (D) IONPs promote osteogenic differentiation of MSCs through the INZEB2 and BMP/Smads signaling pathways ().

Text mining of the figure suggests these Homo sapiens genes: RUNX2, OMD, PDGFRA, FGFR1, GRB2, DKK1, CTNNB1
